Reaction: diphosphate (MNXM11) + 9-carboxynonanoyl-coa (MNXM726244) + AMP (MNXM728294) = ATP (MNXM3) + CoA (MNXM727276) + decanedioate (MNXM730743)
Not balanced or not checked.
Compounds:
- diphosphate (MNXM11; chebi:33019), HO7P2, charge -3, SMILES [H]OP(=O)([O-])OP(=O)([O-])[O-]
- 9-carboxynonanoyl-coa (MNXM726244; seedM:cpd16607)
- AMP (MNXM728294; chebi:456215), C10H12N5O7P, charge -2, SMILES NC1=NC=NC2=C1N=CN2[C@@H]1O[C@H](COP(=O)([O-])[O-])[C@@H](O)[C@H]1O
- ATP (MNXM3; chebi:30616), C10H12N5O13P3, charge -4, SMILES NC1=NC=NC2=C1N=CN2[C@@H]1O[C@H](COP(=O)([O-])OP(=O)([O-])OP(=O)([O-])[O-])[C@@H](O)[C@H]1O
- CoA (MNXM727276; chebi:57287), C21H32N7O16P3S, charge -4, SMILES CC(C)(COP(=O)([O-])OP(=O)([O-])OC[C@H]1O[C@@H](N2C=NC3=C2N=CN=C3N)[C@H](O)[C@@H]1OP(=O)([O-])[O-])[C@@H](O)C(=O)NCCC(=O)NCCS
- decanedioate (MNXM730743; chebi:76283), C10H16O4, charge -2, SMILES O=C([O-])CCCCCCCCC(=O)[O-]

The same reaction in each source database:
- ModelSEED: ATP + CoA + sebacate = PPi + AMP + 9-carboxynonanoyl-coa

Names: dicarboxylate acyl coa transferase (c10:0); C10:0-CARBOXY-COATRANSFERASE-RXN

Source identifiers: ModelSEED rxn12254
MetaNetX MNXR127543
